4-biphenylamine
Mesocricetus auratus, Comparative Toxicogenomics Database, MeSH C006757

Interactions in context:
- NAT1 protein results in increased acetylation of 4-biphenylamine (PMID 8425184)
- NAT2 protein results in increased acetylation of 4-biphenylamine (PMID 16482518, 8425184)
